# rna1

Organism: Schizosaccharomyces pombe
Source: Gene Ontology annotations (PomBase)

Regulated targets (1):
- spi1 (SPBC1289.03c), Ran GTPase Spi1: target of GTPase activator activity, direct assay, PMID 9504913; target of GTPase activator activity, direct assay, PMID 10394366

Regulator gene: SPAC22E12.07, GTPase-activating protein Rna1
